1,2-dichloroethane degradation

Organisms with evidence: Xanthobacter autotrophicus
Source: MetaCyc

Steps:
1. 1,2-dichloroethane + H2O => 2-chloroethanol + chloride + H+ (EC 3.8.1.5; DHLAXANAU-RXN)
   enzyme: 1,2-dichloroethane dehalogenase [Xanthobacter autotrophicus], encoded by dhlA (P22643); inhibited by Hg2+, N-ethylmaleimide, iodoacetamide, p-chloromercuribenzoate
2. 2-chloroethanol + 2 oxidized cytochrome cL <=> chloroacetaldehyde + 2 reduced cytochrome cL + 2 H+ (EC 1.1.2.7; MOXXANAU-RXN)
   enzyme: 2-chloroethanol dehydrogenase, gene not recorded (protein 2-chloroethanol dehydrogenase + 10 kDa polypeptide); cofactors: pyrroloquinoline quinone
3. chloroacetaldehyde + H2O + NAD+ <=> 2 H+ + 2-chloroacetate + NADH (EC 1.2.1.4; ALDXANAU-RXN)
   enzyme: chloroacetaldehyde dehydrogenase, gene not recorded
4. 2-chloroacetate + H2O => H+ + glycolate + chloride (EC 3.8.1.3; DHLBXANAU-RXN)
   enzyme: chloroacetate dehalogenase, gene not recorded (protein DhlB)
   enzyme: chloroacetate dehalogenase [Xanthobacter autotrophicus], encoded by dhlB

Genes (2): dhlA, dhlB

Identifier: 12DICHLORETHDEG-PWY
Pathway class: Chlorinated Compound Degradation
Expected taxonomic range: Bacteria
Key reactions: 1,2-dichloroethane dehalogenase
